Reaction: coptisine (MNXM104034) + 2 H2O2 (MNXM732620) = H(+) (MNXM1) + (S)-stylopine (MNXM2760) + 2 O2 (MNXM735438)
Mass and charge balanced.

The same reaction in each source database:
- MetaCyc: (S)-stylopine + 2 dioxygen + H+ => coptisine + 2 hydrogen peroxide

Names: tetrahydroberberine oxidase
EC numbers: 1.3.3.8 (tetrahydroberberine oxidase)
Source identifiers: MetaCyc RXN-20166
MetaNetX MNXR164632
